Category: HMGA2
Organism: Homo sapiens
Source: CancerGeneCensus, translocation partner

Members (9):
- ACKR3, ALDH2, CCNB1IP1, COX6C, EBF1, FHIT, LHFPL6, RAD51B, WIF1